Organism: Saccharomyces cerevisiae S288C
EC: 1.1.1.1
Location: Cytoplasm
General function: Involved in zinc ion binding
Specific function: This isozyme preferentially catalyzes the conversion of ethanol to acetaldehyde. Acts on a variety of primary unbranched aliphatic alcohols

Reactions:
Ethanol + NAD <=> NADH + Acetaldehyde + hydron
2-Methylbutanal + NADH + hydron => NAD + 2-methylbutan-1-ol
NADH + Phenylacetaldehyde + hydron => NAD + 2-phenylethanol
NADH + 3-methylbutanal + hydron => NAD + isoamylol
NADH + isobutyraldehyde + hydron => NAD + isobutanol

Pathways:
Fatty acid metabolism (PW002460); Tyrosine metabolism (PW002441); Fatty acid metabolism (ec00071); Glycine, serine and threonine metabolism (ec00260); Glycolysis / Gluconeogenesis (ec00010); Tyrosine metabolism (ec00350)

Metabolites:
Acetaldehyde; NAD; Phenylacetaldehyde; NADH; Indoleacetaldehyde; NAD(+); isobutyraldehyde; 2-Methylbutanal; 3-methylbutanal; 2-methylbutan-1-ol; isoamylol; isobutanol; tryptophol; hydron; Ethanol

Gene Ontology:
Function: catalytic activity; binding; ion binding; cation binding; metal ion binding; transition metal ion binding; oxidoreductase activity; zinc ion binding
Process: metabolic process; oxidation reduction

References:
PMID 6337160, PMID 6279086, PMID 9169872, PMID 7895733, PMID 9298649, PMID 12702265, PMID 14562106, PMID 15665377, PMID 17330950, PMID 17287358, PMID 18407956

Protein: Alcohol dehydrogenase 2 (ADH2, YMR303C, UniProt P00331); also called Alcohol dehydrogenase II, YADH-2